# MSHA biogenesis protein MshG
KEGG ortholog K12278
Symbol: mshG

Functional classification:
* KEGG Orthology (KO) > Brite Hierarchies > Protein families: signaling and cellular processes > Secretion system
* Secretion system > Type II secretion system > MSHA pilus biogenesis protein

Cross-references:
* COG: COG1459

References:
* Marsh JW et al. Physical linkage of the Vibrio cholerae mannose-sensitive hemagglutinin secretory and structural subunit gene loci: identification of the mshG coding sequence. Infect Immun 64:460-5 (1996) PMID:8550192
